MNXR204255: reaction in the MetaNetX namespace

Reaction: diphosphate + Argininosuccinic acid + AMP = L-aspartate + L-citrulline + ATP
Mass and charge balanced.
Compounds:
- diphosphate (MNXM11; chebi:33019), HO7P2, charge -3, SMILES [H]OP(=O)([O-])OP(=O)([O-])[O-]
- Argininosuccinic acid (MNXM722743; chebi:184023), C10H18N4O6, charge 0, SMILES N/C(=N\CCC[C@H](N)C(=O)O)N[C@@H](CC(=O)O)C(=O)O
- AMP (MNXM728294; chebi:456215), C10H12N5O7P, charge -2, SMILES NC1=NC=NC2=C1N=CN2[C@@H]1O[C@H](COP(=O)([O-])[O-])[C@@H](O)[C@H]1O
- L-aspartate (MNXM1364497; chebi:29991), C4H6NO4, charge -1, SMILES [NH3+][C@@H](CC(=O)[O-])C(=O)[O-]
- L-citrulline (MNXM1582139; vmhM:citr_L), C6H13N3O3, charge 0, SMILES NC(=O)NCCC[C@H]([NH3+])C(=O)[O-]
- ATP (MNXM3; chebi:30616), C10H12N5O13P3, charge -4, SMILES NC1=NC=NC2=C1N=CN2[C@@H]1O[C@H](COP(=O)([O-])OP(=O)([O-])OP(=O)([O-])[O-])[C@@H](O)[C@H]1O

The same reaction in each source database:
- VMH ARGSS: ATP + L-aspartate + L-citrulline => h + AMP + Diphosphate + N(omega)-(L-Arginino)succinate
- VMH ARGSSr: ATP + L-aspartate + L-citrulline => h + Diphosphate + AMP + N(omega)-(L-Arginino)succinate
